Possible Homo sapiens genes, matched automatically to the figure's text: PLD1, PC, PLD2, RPE

Caption: Schematic view of PLD-mediated events elicited in RPE cells exposed to inflammatory injury. (A) The PLD pathway is activated in RPE cells exposed to inflammatory injury to mediate reactive oxygen species (ROS) generation and nuclear factor kappa B (NFκB)-mediated inflammatory response, leading to a reduced RPE cell viability and phagocytic function. (B) Pharmacological inhibition of PLD1 and PLD2 is able to prevent ROS generation and the RPE inflammatory response, resulting in a normal phagocytic function. Dashed arrows indicate possible but not fully elucidated mechanisms.
Paper: Targeting Phospholipase D Pharmacologically Prevents Phagocytic Function Loss of Retinal Pigment Epithelium Cells Exposed to High Glucose Levels. Vicente Bermúdez, et al. Int J Mol Sci. 2022 Oct;23(19):11823. PMC9570224, F5
Pathway figure: Targeting Phospholipase D Pharmacologically Prevents Phagocytic Function Loss of Retinal Pigment Epithelium Cells Exposed to High Glucose Levels
